transformer-2 protein
KEGG ortholog K12897
Symbol: TRA2

Pathways:
- Spliceosome (map03040)
- Alcoholic liver disease (map04936)

Diseases:
- Ramond-Elliott neurodevelopmental syndrome (H03032)

Functional classification:
- KEGG Orthology (KO) > Brite Hierarchies > Protein families: metabolism > Protein phosphatases and associated proteins
- KEGG Orthology (KO) > Brite Hierarchies > Protein families: genetic information processing > Spliceosome
- Protein phosphatases and associated proteins > Protein serine/threonine phosphatases > Phosphoprotein phosphatases (PPPs) > Protein phosphatase-1 > PP1-interacting proteins (PIPs)
- Spliceosome > Common components > Common spliceosomal components > SR proteins

Genes in model organisms:
- Homo sapiens (human): TRA2A, TRA2B
- Mus musculus (house mouse): Tra2a, Tra2b
- Drosophila melanogaster (fruit fly): tra2
- Caenorhabditis elegans (nematode): rsp-8
- Arabidopsis thaliana (thale cress): AT4G35785
- Rattus norvegicus (rat): Tra2b, Tra2a
- Danio rerio (zebrafish): tra2a, tra2b
- Schizosaccharomyces pombe (fission yeast): SPOM_SPAC25G10.01
- Oryza sativa japonica (Japanese rice): 4342102, 4345455

References:
- Tacke R et al. Human Tra2 proteins are sequence-specific activators of pre-mRNA splicing. Cell 93:139-48 (1998) PMID:9546399
